MNXR192347: Dopamine beta-monooxygenase

Reaction: L-dehydroascorbic acid (MNXM1108062) + (R)-noradrenaline (MNXM31869) + H2O (WATER) = H(+) (MNXM1) + dopamine (MNXM205) + L-ascorbate (MNXM727871) + O2 (MNXM735438)
Mass and charge balanced.
EC numbers: 1.14.17.1 (dopamine beta-monooxygenase)

The same reaction in each source database:
- BiGG DOPABMO (Dopamine beta-monooxygenase): H2O H2O + Dehydroascorbate + Norepinephrine = O2 O2 + L-Ascorbate + Dopamine
- BiGG DOPABMO_1 (Dopamine Beta-Monooxygenase): H2O H2O + Dehydroascorbate + Norepinephrine = H+ + O2 O2 + L-Ascorbate + Dopamine
- SABIO-RK 2455: O2 + L-Ascorbate + Dopamine = H2O + L-Noradrenaline + Dehydroascorbate
- SABIO-RK 6628: O2 + L-Ascorbate + 3,4-Dihydroxyphenethylamine = H2O + L-Noradrenaline + Dehydroascorbate
- ModelSEED rxn01839 (3,4-dihydroxyphenetylamine,ascorbate:oxygen oxidoreductase (beta-hydroxylating); (3,4-dihydroxyphenethylamine)beta-mono-oxygenase; (beta-hydroxylating); 3,4-Dihydroxyphenetylamine,ascorbate:oxygen oxidoreductase; 3,4-dihydroxyphenethylamine beta-oxidase; 3,4-dihydroxyphenethylamine,ascorbate:oxygen oxidoreductase (beta-hydroxylating); 4-(2-aminoethyl)pyrocatechol beta-oxidase; DbetaM; MDBH (membrane-associated dopamine beta-monooxygenase); R02535; SDBH (soluble dopamine beta-monooxygenase); dopa beta-hydroxylase; dopamine beta-hydroxylase; dopamine beta-monooxygenase; dopamine beta-oxidase; dopamine hydroxylase; dopamine-B-hydroxylase; oxygenase, dopamine beta-mono-; phenylamine beta-hydroxylase): O2 + L-Ascorbate + H+ + Dopamine = H2O + Dehydroascorbate + Arterenol
- ModelSEED rxn30660 (DOPAMINE-BETA-MONOOXYGENASE-RXN; (3,4-dihydroxyphenethylamine)beta-mono-oxygenase; (beta-hydroxylating); 3,4-Dihydroxyphenetylamine,ascorbate:oxygen oxidoreductase; 3,4-dihydroxyphenethylamine beta-oxidase; 3,4-dihydroxyphenethylamine,ascorbate:oxygen oxidoreductase (beta-hydroxylating); 3,4-dihydroxyphenetylamine,ascorbate:oxygen oxidoreductase (beta-hydroxylating); 4-(2-aminoethyl)pyrocatechol beta-oxidase; DbetaM; MDBH (membrane-associated dopamine beta-monooxygenase); SDBH (soluble dopamine beta-monooxygenase); dopa beta-hydroxylase; dopamine beta-hydroxylase; dopamine beta-monooxygenase; dopamine beta-oxidase; dopamine hydroxylase; dopamine-B-hydroxylase; oxygenase, dopamine beta-mono-; phenylamine beta-hydroxylase; reac_305): O2 + L-Ascorbate + H+ + Dopamine = H2O + Dehydroascorbate + Arterenol
- VMH DOPABMO: O2 + h + Dopamine + L-ascorbate => Water + Norepinephrine + dehydroascorbide(1-)
